Malonyl-CoA biosynthesis in Psychrobacter sp. (strain PRwf-1)

Class: Lipid metabolism

Sub-pathway: malonyl-CoA from acetyl-CoA
Step 1 of 1: Acetyl-coenzyme A carboxylase carboxyl transferase subunit beta, gene accD (PsycPRwf_0757), UniProt A5WDG8, EC 2.1.3.15
  N(6)-carboxybiotinyl-L-lysyl-[protein] + acetyl-CoA = N(6)-biotinyl-L-lysyl-[protein] + malonyl-CoA [RHEA:54728]
  Cofactors: Zn(2+)
  Location: Cytoplasm
  Evidence for the pathway: by sequence model
